A compound

Properties
Formula: C15H12
Exact mass: 192.0939
Mol weight: 192.2558

The compound described above: 1-Methylphenanthrene
KEGG compound C19457

Cross-references
CAS: 832-69-9
PubChem: 124490129
ChEBI: 35860
